Reaction: Protein-L-arginine (MNXM146517) + H(+) (MNXM1) + NAD(+) (MNXM8) = nicotinamide (MNXM216) + Protein-omega-N-(ADP-D-ribosyl)-L-arginine (MNXM726746)
Mass and charge balanced.

The same reaction in each source database:
- KEGG: NAD+ + Protein-L-arginine <=> Nicotinamide + Protein-omega-N-(ADP-D-ribosyl)-L-arginine

Names: NAD+:protein-L-arginine ADP-D-ribosyltransferase; NAD(+)--protein-arginine ADP-ribosyltransferase
EC numbers: 2.4.2.31 (NAD(+)--protein-arginine ADP-ribosyltransferase)
Source identifiers: KEGG R00555
MetaNetX MNXR146973
